ARL9 (Homo sapiens): relations recorded in Comparative Toxicogenomics Database
Gene-to-gene relations here were derived automatically, often by joining two papers through a shared chemical. They need not mean that one gene acts on the other.

ARL9 has its expression controlled by NOG [PMID 27188386].
ARL9 is affected by 5-aza-2'-deoxycytidine [PMID 23300844]; aristolochic acid A [PMID 33212167]; cisplatin [PMID 23300844]; dorsomorphin [PMID 27188386]; levonorgestrel [PMID 19074003]; mercury dibromide [PMID 26272509, 27188386]; p-chloromercuribenzoic acid [PMID 26272509, 27188386]; phenylmercury acetate [PMID 26272509, 27188386]; testosterone undecanoate [PMID 19074003]; triclosan [PMID 30510588]; valproic acid [PMID 25979313, 28001369].